Reactions of EC class 1.3.1 outside named pathways (BKMS-react) (part 1 of 2)

1. cis-1,2-dihydroxy-1,2-dihydrodibenzothiophene + NAD+ = 1,2-dihydroxydibenzothiophene + NADH + H+
   enzyme: dibenzothiophene dihydrodiol dehydrogenase (EC 1.3.1.60)
   note: natural substrates
   ids: KEGG R05310; MetaCyc 1.3.1.60-RXN; BRENDA BR29440
2. trans-1,2-dihydrobenzene-1,2-diol + NADP+ = catechol + NADPH + H+
   enzyme: trans-1,2-dihydrobenzene-1,2-diol dehydrogenase (EC 1.3.1.20)
   note: natural substrates
   ids: KEGG R00814; MetaCyc 1.3.1.20-RXN; SABIO-RK 1157; BRENDA BR33763
3. (S)-dihydroorotate + NADP+ = orotate + NADPH + H+
   enzyme: dihydroorotate dehydrogenase (NADP+) (EC 1.3.1.15)
   note: natural substrates
   ids: KEGG R01866; MetaCyc OROTATE-REDUCTASE-NADPH-RXN; BRENDA BR36800
4. 3-nitropropanoate + NADP+ = 3-nitroacrylate + NADPH + H+
   enzyme: beta-nitroacrylate reductase (EC 1.3.1.16)
   note: natural substrates
   ids: KEGG R03900; MetaCyc BETA-NITROACRYLATE-REDUCTASE-RXN; BRENDA BR36801
5. 3-methyl-1,3-dihydroindol-2-one + NADP+ = 3-methylene-1,3-dihydro-2H-indol-2-one + NADPH + H+
   enzyme: 3-methyleneoxindole reductase (EC 1.3.1.17)
   note: natural substrates
   ids: KEGG R03930; MetaCyc 3-METHYLENEOXINDOLE-REDUCTASE-RXN; BRENDA BR36802
6. 5beta-cholestan-3-one + NADP+ = cholest-4-en-3-one + NADPH + H+
   enzyme: DELTA4-3-oxosteroid 5beta-reductase (EC 1.3.1.3)
   note: natural substrates
   ids: KEGG R02609; MetaCyc CHOLESTENONE-5-BETA-REDUCTASE-RXN; BRENDA BR36805
7. butanoate + NAD+ = but-2-enoate + NADH + H+
   enzyme: 2-enoate reductase (EC 1.3.1.31)
   note: natural substrates
   ids: KEGG R01689; MetaCyc 2-ENOATE-REDUCTASE-RXN; BRENDA BR36813
8. a (2E)-2-enoyl-CoA + NADP+ = a (2E,4E)-2,4-dienoyl-CoA + NADPH + H+
   enzyme: 2,4-dienoyl-CoA reductase [(3E)-enoyl-CoA-producing] (EC 1.3.1.124); 2,4-dienoyl-CoA reductase [(2E)-enoyl-CoA-producing] (EC 1.3.1.34)
   note: natural substrates
   ids: KEGG R04319; MetaCyc RXN-20994; BRENDA BR36815,BS438477
9. acyl-CoA + NADP+ = cis-2,3-dehydroacyl-CoA + NADPH + H+
   enzyme: cis-2-enoyl-CoA reductase (NADPH) (EC 1.3.1.37)
   note: general reaction; natural substrates, generic
   ids: KEGG R00387; MetaCyc CIS-2-ENOYL-COA-REDUCTASE-NADPH-RXN; BRENDA BR36818
10. 2,6-dioxo-6-phenylhexanoate + NADP+ = 2-hydroxy-6-oxo-6-phenylhexa-2,4-dienoate + NADPH + H+
   enzyme: 2-hydroxy-6-oxo-6-phenylhexa-2,4-dienoate reductase (EC 1.3.1.40)
   note: natural substrates
   ids: KEGG R03463; MetaCyc 1.3.1.40-RXN; BRENDA BR36822,BS258535
11. 1,2-dihydrosantonin + NADP+ = alpha-santonin + NADPH + H+
   enzyme: alpha-santonin 1,2-reductase (EC 1.3.1.47)
   note: NAD+ (see R03882); natural substrates
   ids: KEGG R03883; MetaCyc ALPHA-SANTONIN-12-REDUCTASE-RXN; BRENDA BR36829
12. 1,2-dihydrosantonin + NAD+ = alpha-santonin + NADH + H+
   enzyme: alpha-santonin 1,2-reductase (EC 1.3.1.47)
   note: NADP+ (see R03883); natural substrates
   ids: KEGG R03882; MetaCyc ALPHA-SANTONIN-12-REDUCTASE-RXN_WOP; BRENDA BR36829_WOP
13. 23,24-dihydrocucurbitacin B + NADP+ = cucurbitacin B + NADPH + H+
   enzyme: cucurbitacin DELTA23-reductase (EC 1.3.1.5)
   note: NAD+ (see R03763); natural substrates
   ids: KEGG R03764; MetaCyc CUCURBITACIN-DELTA-23-REDUCTASE-RXN; BRENDA BR36831
14. 23,24-dihydrocucurbitacin B + NAD+ = cucurbitacin B + NADH + H+
   enzyme: cucurbitacin DELTA23-reductase (EC 1.3.1.5)
   note: NADP+ (see R03764); natural substrates
   ids: KEGG R03763; MetaCyc CUCURBITACIN-DELTA-23-REDUCTASE-RXN_WOP; BRENDA BR36831_WOP
15. a n-alkanal + NADP+ = an alk-2-enal + NADPH + H+
   enzyme: 2-alkenal reductase (NADP+) (EC 1.3.1.102); 2-alkenal reductase [NAD(P)+] (EC 1.3.1.74)
   note: natural substrates, generic
   ids: KEGG R07350; MetaCyc RXN-11696,RXN-14535; BRENDA BR47376,BS353388
16. a n-alkanal + NAD+ = an alk-2-enal + NADH + H+
   enzyme: 2-alkenal reductase [NAD(P)+] (EC 1.3.1.74)
   note: natural substrates, generic
   ids: KEGG R07349; MetaCyc RXN-11696_WOP; BRENDA BR47376_WOP,BS353388_WOP
17. butanoyl-CoA + NADP+ = (E)-but-2-enoyl-CoA + NADPH + H+
   enzyme: enoyl-[acyl-carrier-protein] reductase (NADPH, Si-specific) (EC 1.3.1.10); enoyl-[acyl-carrier-protein] reductase (NADPH) (EC 1.3.1.104); trans-2-enoyl-CoA reductase (NADPH) (EC 1.3.1.38); enoyl-[acyl-carrier-protein] reductase (NADPH, Re-specific) (EC 1.3.1.39); trans-2-enoyl-CoA reductase (NAD+) (EC 1.3.1.44); acyl-CoA dehydrogenase (NADP+) (EC 1.3.1.8); crotonyl-CoA carboxylase/reductase (EC 1.3.1.85); crotonyl-CoA reductase (EC 1.3.1.86); enoyl-[acyl-carrier-protein] reductase (NADH) (EC 1.3.1.9); curacin A enoyl-acyl carrier protein reductase (EC 1.3.1.B14)
   note: natural substrates
   ids: MetaCyc RXN-11726; SABIO-RK 7647; BRENDA BR49401
18. 5,6-dihydrothymine + NAD+ = thymine + NADH + H+
   enzyme: dihydropyrimidine dehydrogenase (NAD+) (EC 1.3.1.1); dihydropyrimidine dehydrogenase (NADP+) (EC 1.3.1.2)
   note: natural substrates
   ids: KEGG R01414; MetaCyc RXN0-6565; SABIO-RK 475; BRENDA BR49636
19. 5,6-dihydrouracil16 in tRNA + NADP+ = uracil16 in tRNA + NADPH + H+
   enzyme: tRNA-dihydrouridine16/17 synthase [NAD(P)+] (EC 1.3.1.88)
   note: natural substrates, nucleotide
   ids: MetaCyc RXN-12454; BRENDA BR49660
20. 5,6-dihydrouracil16 in tRNA + NAD+ = uracil16 in tRNA + NADH + H+
   enzyme: tRNA-dihydrouridine16/17 synthase [NAD(P)+] (EC 1.3.1.88)
   note: natural substrates, nucleotide
   ids: MetaCyc RXN-12454_WOP; BRENDA BR49660_WOP
21. 5,6-dihydrouracil17 in tRNA + NADP+ = uracil17 in tRNA + NADPH + H+
   enzyme: tRNA-dihydrouridine16/17 synthase [NAD(P)+] (EC 1.3.1.88); tRNA-dihydrouridine20 synthase [NAD(P)+] (EC 1.3.1.91)
   note: natural substrates, nucleotide
   ids: MetaCyc RXN-12455; BRENDA BR49661
22. 5,6-dihydrouracil17 in tRNA + NAD+ = uracil17 in tRNA + NADH + H+
   enzyme: tRNA-dihydrouridine16/17 synthase [NAD(P)+] (EC 1.3.1.88)
   note: natural substrates, nucleotide
   ids: MetaCyc RXN-12455_WOP; BRENDA BR49661_WOP
23. 5,6-dihydrouracil20 in tRNA + NADP+ = uracil20 in tRNA + NADPH + H+
   enzyme: tRNA-dihydrouridine20 synthase [NAD(P)+] (EC 1.3.1.91)
   note: natural substrates, nucleotide
   ids: MetaCyc RXN-12456; BRENDA BR49662
24. 5,6-dihydrouracil20 in tRNA + NAD+ = uracil20 in tRNA + NADH + H+
   enzyme: tRNA-dihydrouridine20 synthase [NAD(P)+] (EC 1.3.1.91)
   note: natural substrates, nucleotide
   ids: MetaCyc RXN-12456_WOP; BRENDA BR49662_WOP
25. 5,6-dihydrouracil47 in tRNA + NADP+ = uracil47 in tRNA + NADPH + H+
   enzyme: tRNA-dihydrouridine47 synthase [NAD(P)+] (EC 1.3.1.89)
   note: natural substrates, nucleotide
   ids: MetaCyc RXN-12457; BRENDA BR49663
26. 5,6-dihydrouracil47 in tRNA + NAD+ = uracil47 in tRNA + NADH + H+
   enzyme: tRNA-dihydrouridine47 synthase [NAD(P)+] (EC 1.3.1.89)
   note: natural substrates, nucleotide
   ids: MetaCyc RXN-12457_WOP; BRENDA BR49663_WOP
27. 5,6-dihydrouracil20a in tRNA + NADP+ = uracil20a in tRNA + NADPH + H+
   enzyme: tRNA-dihydrouridine20a/20b synthase [NAD(P)+] (EC 1.3.1.90); tRNA-dihydrouridine20 synthase [NAD(P)+] (EC 1.3.1.91)
   note: natural substrates, nucleotide
   ids: MetaCyc RXN-12475; BRENDA BR49664
28. 5,6-dihydrouracil20a in tRNA + NAD+ = uracil20a in tRNA + NADH + H+
   enzyme: tRNA-dihydrouridine20a/20b synthase [NAD(P)+] (EC 1.3.1.90); tRNA-dihydrouridine20 synthase [NAD(P)+] (EC 1.3.1.91)
   note: natural substrates, nucleotide
   ids: MetaCyc RXN-12475_WOP; BRENDA BR49664_WOP
29. 5,6-dihydrouracil20b in tRNA + NADP+ = uracil20b in tRNA + NADPH + H+
   enzyme: tRNA-dihydrouridine20a/20b synthase [NAD(P)+] (EC 1.3.1.90)
   note: natural substrates, nucleotide
   ids: MetaCyc RXN-12476; BRENDA BR49665
30. 5,6-dihydrouracil20b in tRNA + NAD+ = uracil20b in tRNA + NADH + H+
   enzyme: tRNA-dihydrouridine20a/20b synthase [NAD(P)+] (EC 1.3.1.90)
   note: natural substrates, nucleotide
   ids: MetaCyc RXN-12476_WOP; BRENDA BR49665_WOP
31. FADH2 + NAD+ = FAD + NADH + H+
   enzyme: 7beta-hydroxy-3-oxochol-24-oyl-CoA 4-desaturase (EC 1.3.1.116)
   note: natural substrates
   ids: MetaCyc RXN-13750_WOP,RXN-8506; SABIO-RK 7290; BRENDA BR49750
32. a 3alpha-hydroxysteroid + NADP+ = a 3-oxosteroid + NADPH + H+
   enzyme: trans-1,2-dihydrobenzene-1,2-diol dehydrogenase (EC 1.3.1.20)
   note: natural substrates, generic
   ids: MetaCyc RXN-13688; BRENDA BR50220,BS231987
33. a 3alpha-hydroxysteroid + NAD+ = a 3-oxosteroid + NADH + H+
   enzyme: trans-1,2-dihydrobenzene-1,2-diol dehydrogenase (EC 1.3.1.20)
   note: natural substrates, generic
   ids: MetaCyc RXN-13688_WOP; BRENDA BR50220_WOP,BS231987_WOP
34. a 3-oxo-5alpha-steroid + NADP+ = a 3-oxo-DELTA4-steroid + NADPH + H+
   enzyme: 3-oxo-5alpha-steroid 4-dehydrogenase (NADP+) (EC 1.3.1.22)
   note: natural substrates, generic
   ids: MetaCyc 1.3.99.5-RXN; BRENDA BR50221
35. 3-(3,4-dihydroxyphenyl)propanoyl-CoA + 2 NAD+ + 2 reduced ferredoxin [iron-sulfur] cluster = (2E)-3-(3,4-dihydroxyphenyl)prop-2-enoyl-CoA + 2 NADH + 2 oxidized ferredoxin [iron-sulfur] cluster
   enzyme: caffeoyl-CoA reductase (EC 1.3.1.108)
   note: natural substrates, generic, protein
   ids: MetaCyc RXN-16702; BRENDA BR51443
36. bacteriochlorophyll a + 3 NADP+ = geranylgeranyl bacteriochlorophyllide a + 3 NADPH + 3 H+
   enzyme: geranylgeranyl-bacteriochlorophyllide a reductase (EC 1.3.1.111); geranylgeranyl diphosphate reductase (EC 1.3.1.83)
   note: natural substrates
   ids: MetaCyc RXN-17426; BRENDA BR51563,BS398896
37. protochlorophyllide a + 2 oxidized ferredoxin [iron-sulfur] cluster = 3,8-divinyl protochlorophyllide a + 2 reduced ferredoxin [iron-sulfur] cluster + 2 H+
   enzyme: 3,8-divinyl protochlorophyllide a 8-vinyl-reductase (NADPH) (EC 1.3.1.75)
   note: natural substrates, generic, protein
   ids: MetaCyc RXN-17486; BRENDA BR51651
38. a (2S,3R)-flavan-3-ol + 2 NADP+ = an anthocyanidin with a 3-hydroxy group + 2 NADPH + H+
   enzyme: anthocyanidin reductase [(2S)-flavan-3-ol-forming] (EC 1.3.1.112); anthocyanidin reductase [(2R,3R)-flavan-3-ol-forming] (EC 1.3.1.77)
   note: natural substrates
   ids: MetaCyc RXN-17716; BRENDA BR51732
39. 3-Oxocholan-24-oyl-CoA + NAD+ <=> 3-Oxochol-4-en-24-oyl-CoA + NADH + H+
   enzyme: 3-dehydro-bile acid DELTA4,6-reductase (EC 1.3.1.114)
   note: natural substrates
   ids: MetaCyc RXN-17403; BRENDA BR52279
40. 3-Oxochol-4-en-24-oyl-CoA + NAD+ <=> 3-Oxochola-4,6-dien-24-oyl-CoA + NADH + H+
   enzyme: 3-dehydro-bile acid DELTA4,6-reductase (EC 1.3.1.114)
   note: natural substrates
   ids: MetaCyc RXN-17402; BRENDA BR52280
41. 12alpha-hydroxy-3-oxocholan-24-oyl-CoA + NAD+ = 12alpha-hydroxy-3-oxochol-4-en-24-oyl-CoA + NADH + H+
   enzyme: 3-dehydro-bile acid DELTA4,6-reductase (EC 1.3.1.114)
   note: natural substrates
   ids: MetaCyc BADEL4OXRED-RXN; BRENDA BR52281
42. 12alpha-hydroxy-3-oxochol-4-en-24-oyl-CoA + NAD+ = 12alpha-hydroxy-3-oxochol-4,6-dien-24-oyl-CoA + NADH + H+
   enzyme: 3-dehydro-bile acid DELTA4,6-reductase (EC 1.3.1.114)
   note: natural substrates
   ids: MetaCyc BADEL6OXRED-RXN; BRENDA BR52282
43. dihydroferuloyl-CoA + NADP+ = trans-feruloyl-CoA + NADPH + H+
   enzyme: hydroxycinnamoyl-CoA reductase (EC 1.3.1.117)
   note: natural substrates
   ids: MetaCyc RXN-19599; BRENDA BR52389
44. a meromycolyl-[acyl-carrier protein] + NAD+ = a trans-DELTA2-meromycolyl-[acyl-carrier protein] + NADH + H+
   enzyme: meromycolic acid enoyl-[acyl-carrier-protein] reductase (EC 1.3.1.118)
   note: natural substrates
   ids: MetaCyc RXN-18468; BRENDA BR52508
45. (R)-8-oxocitronellyl enol + NADP+ = (6E)-8-oxogeranial + NADPH + H+
   enzyme: 8-oxogeranial reductase (EC 1.3.1.123)
   note: natural substrates
   ids: MetaCyc RXN-20749; BRENDA BR52969
46. a (2E)-2-enoyl-CoA + NADP+ = a (2E,4Z)-2,4-dienoyl-CoA + NADPH + H+
   enzyme: 2,4-dienoyl-CoA reductase [(2E)-enoyl-CoA-producing] (EC 1.3.1.34)
   note: natural substrates
   ids: MetaCyc RXN-20995; BRENDA BR53060
47. 4-nitrobenzaldehyde + NADPH = 4-nitrobenzyl alcohol + NADP+
   enzyme: trans-1,2-dihydrobenzene-1,2-diol dehydrogenase (EC 1.3.1.20)
   note: natural substrates
   ids: MetaCyc RXN0-5141; SABIO-RK 6758; BRENDA BS187011
48. prostaglandin E2 + NADP+ = 15-ketoprostaglandin E2 + NADPH + H+
   enzyme: 13,14-dehydro-15-oxoprostaglandin 13-reductase (EC 1.3.1.48)
   note: natural substrates
   ids: MetaCyc RXN-23455; SABIO-RK 7998; BRENDA BS230451
49. 2-trans,4-cis-decadienoyl-CoA + NADPH = 2-decenoyl-CoA + NADP+
   enzyme: 2,4-dienoyl-CoA reductase [(2E)-enoyl-CoA-producing] (EC 1.3.1.34)
   note: natural substrates
   ids: MetaCyc DIENOYLCOAREDUCT-RXN; BRENDA BS258510
50. 17alpha,21-dihydroxypregn-4-ene-3,11,20-trione + NADPH = 17alpha,21-dihydroxy-5alpha-pregnan-3,11,20-trione + NADP+
   enzyme: 3-oxo-5alpha-steroid 4-dehydrogenase (NADP+) (EC 1.3.1.22)
   note: natural substrates
   ids: KEGG R02892; MetaCyc CORTISONE-ALPHA-REDUCTASE-RXN; BRENDA BS258530
51. cholest-4-en-3-one + NADPH = 5-alpha-cholestan-3-one + NADP+
   enzyme: 3-oxo-5alpha-steroid 4-dehydrogenase (NADP+) (EC 1.3.1.22)
   note: natural substrates
   ids: KEGG R02610; MetaCyc CHOLESTENONE-5-ALPHA-REDUCTASE-RXN; BRENDA BS260951
52. androstenedione + NADPH + H+ = 5alpha-androstan-3,17-dione + NADP+
   enzyme: 3-oxo-5alpha-steroid 4-dehydrogenase (NADP+) (EC 1.3.1.22)
   note: natural substrates
   ids: MetaCyc RXN-22011; SABIO-RK 14506; BRENDA BS260960
53. N-ethylmaleimide + NADPH + H+ = N-ethylsuccinimide + NADP+
   enzyme:  (EC 1.3.1); 2-enoate reductase (EC 1.3.1.31)
   note: natural substrates
   ids: MetaCyc RXN0-5101; BRENDA BS288344
54. bilirubin-IX beta + NAD+ = biliverdin-IX beta + NADH + H+
   enzyme: biliverdin reductase (EC 1.3.1.24)
   note: natural substrates
   ids: MetaCyc RXN-18345_WOP; BRENDA BS438273
55. bilirubin-IX beta + NADP+ = biliverdin-IX beta + NADPH + H+
   enzyme: biliverdin reductase (EC 1.3.1.24)
   note: natural substrates
   ids: MetaCyc RXN-18345; SABIO-RK 16155; BRENDA BS438275
56. L-xylose + NADP+ = L-xylono-1,4-lactone + NADPH + H+
   enzyme: trans-1,2-dihydrobenzene-1,2-diol dehydrogenase (EC 1.3.1.20)
   note: natural substrates
   ids: KEGG R03586; SABIO-RK 3369; BRENDA BR29179
57. propane-1,2-diol + NADP+ = L-lactaldehyde + NADPH + H+
   enzyme: trans-1,2-dihydrobenzene-1,2-diol dehydrogenase (EC 1.3.1.20)
   note: natural substrates
   ids: KEGG R02259; SABIO-RK 2227; BRENDA BR36719
58. 8-[(1R,2R)-3-oxo-2-{(Z)-pent-2-enyl}cyclopentyl]octanoate + NADP+ = (15Z)-12-oxophyto-10,15-dienoate + NADPH + H+
   enzyme: 12-oxophytodienoate reductase (EC 1.3.1.42)
   note: natural substrates
   ids: BRENDA BR36824,BS370742
59. 11alpha-hydroxy-9,15-dioxoprostanoate + NAD+ = (13E)-11alpha-hydroxy-9,15-dioxoprost-13-enoate + NADH + H+
   enzyme: 13,14-dehydro-15-oxoprostaglandin 13-reductase (EC 1.3.1.48)
   note: natural substrates
   ids: BRENDA BR36830_WOP
60. lactate + 2 NAD+ + 2 reduced ferredoxin [iron-sulfur] cluster = pyruvate + 2 NADH + 2 oxidized ferredoxin [iron-sulfur] cluster
   enzyme: lactate dehydrogenase (NAD+, ferredoxin) (EC 1.3.1.110)
   note: natural substrates, protein
   ids: BRENDA BR51445
61. 4-methylnitrosamine-1-(3-pyridiyl)-1-butanone + NADPH = 4-methylnitrosamine-1-(3-pyridiyl)-1-butanol + NADP+
   enzyme: trans-1,2-dihydrobenzene-1,2-diol dehydrogenase (EC 1.3.1.20)
   note: natural substrates
   ids: BRENDA BS371981
62. Geranylgeranyl bacteriochlorophyllide b + 3 NADPH + 3 H+ <=> Bacteriochlorophyll b + 3 NADP+
   enzyme: geranylgeranyl-bacteriochlorophyllide a reductase (EC 1.3.1.111)
   note: natural substrates
   ids: MetaCyc RXN-17483
63. (S)-dihydroorotate + acceptor = orotate + reduced acceptor
   enzyme: dihydroorotate dehydrogenase (NAD+) (EC 1.3.1.14)
   note: natural substrates
   ids: SABIO-RK 1935; BRENDA BS258663
64. 4-oxonon-2-enal + NADPH + H+ = 4-oxononanal + NADP+
   enzyme: 2-alkenal reductase [NAD(P)+] (EC 1.3.1.74)
   note: natural substrates
   ids: SABIO-RK 6488; BRENDA BS383036
65. 2-cyclohexen-1-one + NADPH + H+ = cyclohexanone + NADP+
   enzyme: DELTA4-3-oxosteroid 5beta-reductase (EC 1.3.1.3)
   note: natural substrates
   ids: SABIO-RK 7130; BRENDA BS424481
66. 11beta,21-Dihydroxy-5beta-pregnane-3,20-dione + NADP+ <=> Corticosterone + NADPH + H+
   enzyme: DELTA4-3-oxosteroid 5beta-reductase (EC 1.3.1.3)
   note: natural substrates
   ids: KEGG R03850
67. cis-2,3-Dihydrodiol 1,1,1-Trichloro-2,2-bis(4'-chlorophenyl)ethane + NAD+ <=> 2,3-Dihydroxy 1,1,1-Trichloro-2,2-bis(4'-chlorophenyl)ethane + NADH + H+
   enzyme:  (EC 1.3.1)
   note: cis-2,3-dihydrodiol DDT dehydrogenase   NADPH (see R05396); natural substrates
   ids: KEGG R05395
68. cis-2,3-Dihydrodiol 1,1,1-Trichloro-2,2-bis(4'-chlorophenyl)ethane + NADP+ <=> 2,3-Dihydroxy 1,1,1-Trichloro-2,2-bis(4'-chlorophenyl)ethane + NADPH + H+
   enzyme:  (EC 1.3.1)
   note: cis-2,3-dihydrodiol DDT dehydrogenase   NADH (see R5395); natural substrates
   ids: KEGG R05396
69. 2'-Hydroxybiochanin A + NADPH + H+ <=> Ferreirin + NADP+
   enzyme: 2'-hydroxyisoflavone reductase (EC 1.3.1.45)
   note: isoflavone reductase; natural substrates
   ids: KEGG R06563
70. trans-2,3-Dehydroacyl-CoA + NADPH + H+ <=> Long-chain acyl-CoA + NADP+
   enzyme: very-long-chain enoyl-CoA reductase (EC 1.3.1.93)
   note: natural substrates, generic
   ids: 
71. Enoylglutaryl-[acp] methyl ester + NADPH + H+ <=> Glutaryl-[acp] methyl ester + NADP+
   enzyme: enoyl-[acyl-carrier-protein] reductase (NADPH, Si-specific) (EC 1.3.1.10)
   note: natural substrates
   ids: 
72. Enoylpimeloyl-[acp] methyl ester + NADPH + H+ <=> Pimeloyl-[acyl-carrier protein] methyl ester + NADP+
   enzyme: enoyl-[acyl-carrier-protein] reductase (NADPH, Si-specific) (EC 1.3.1.10)
   note: natural substrates, generic, protein
   ids: 
73. (R)-5,6-Dihydrothymine + NAD+ <=> Thymine + NADH + H+
   enzyme: dihydropyrimidine dehydrogenase (NAD+) (EC 1.3.1.1)
   note: natural substrates
   ids: 
74. [(3S,4R)-4-Alkanoyl-5-oxooxolan-3-yl]methyl phosphate + NADP+ <=> (4-Alkanoyl-5-oxo-2,5-dihydrofuran-3-yl)methyl phosphate + NADPH + H+
   enzyme: (4-alkanoyl-5-oxo-2,5-dihydrofuran-3-yl)methyl phosphate reductase (EC 1.3.1.113)
   note: natural substrates
   ids: 
75. cis-3-[2,2-Dichloro-1-(4-chlorophenyl)vinyl]-6-chlorocyclohexa-3,5-diene-1,2-diol + NAD+ <=> 1,1-Dichloro-2-(dihydroxy-4'-chlorophenyl)-2-(4'-chlorophenyl)ethylene + NADH + H+
   enzyme:  (EC 1.3.1)
   note: natural substrates
   ids: 
76. 9-Hydroxy-12-oxo-10(E),15(Z)-octadecadienoic acid + NADPH + H+ <=> 9-Hydroxy-12-oxo-15(Z)-octadecenoic acid + NADP+
   enzyme:  (EC 1.3.1)
   note: natural substrates
   ids: 
77. (1R,6S)-dihydroxycyclohexa-2,4-diene-1,4-dicarboxylate + H2O + NAD+ = H+ + protocatechuate + NADH + hydrogencarbonate
   enzyme: (3S,4R)-3,4-dihydroxycyclohexa-1,5-diene-1,4-dicarboxylate dehydrogenase (EC 1.3.1.53)
   note: natural substrates
   ids: MetaCyc DCDPC-RXN
78. ketone + NADP+ = enone + NADPH + H+
   enzyme:  (EC 1.3.1)
   note: natural substrates
   ids: MetaCyc RXN-12267
79. androsterone + NADP+ = 3-beta-hydroxyandrost-5-en-17-one + NADPH + H+
   enzyme:  (EC 1.3.1)
   note: natural substrates
   ids: MetaCyc RXN-12742
80. docosapentaenoyl-2-enoyl [acp] + NADH + H+ = docosapentaenoyl [acp] + NAD+
   enzyme:  (EC 1.3.1)
   note: natural substrates
   ids: MetaCyc RXN-13010
81. zymosterol + NADP+ = 26,27-dehydrozymosterol + NADPH + H+
   enzyme:  (EC 1.3.1)
   note: natural substrates
   ids: MetaCyc RXN-16214
82. 4-bromo-2,3-dihydrodiol-diphenyl ether + NAD+ = 4-bromo-2,3-dihydroxydiphenyl ether + NADH + H+
   enzyme: cis-2,3-dihydrobiphenyl-2,3-diol dehydrogenase (EC 1.3.1.56)
   note: natural substrates
   ids: MetaCyc RXN-17342
83. bacteriopheophytin a + NADP+ = geranylgeranyl bacteriopheophytin + NADPH + H+
   enzyme: geranylgeranyl-bacteriochlorophyllide a reductase (EC 1.3.1.111)
   note: natural substrates
   ids: MetaCyc RXN-17427
84. chlorophyll a + NADP+ = geranylgeranyl chlorophyll a + NADPH + H+
   enzyme: geranylgeranyl diphosphate reductase (EC 1.3.1.83)
   note: natural substrates
   ids: MetaCyc RXN-17428
85. (-)-afzelechin + NADP+ = pelargonidin + NADPH + H+
   enzyme: anthocyanidin reductase [(2S)-flavan-3-ol-forming] (EC 1.3.1.112)
   note: natural substrates
   ids: MetaCyc RXN-17720
86. (+)-epiafzelechin + NADP+ = pelargonidin + NADPH + H+
   enzyme: anthocyanidin reductase [(2S)-flavan-3-ol-forming] (EC 1.3.1.112)
   note: natural substrates
   ids: MetaCyc RXN-17721
87. (+)-epigallocatechin + NADP+ = delphinidin + NADPH + H+
   enzyme: anthocyanidin reductase [(2S)-flavan-3-ol-forming] (EC 1.3.1.112)
   note: natural substrates
   ids: MetaCyc RXN-17722
88. (-)-gallocatechin + NADP+ = delphinidin + NADPH + H+
   enzyme: anthocyanidin reductase [(2S)-flavan-3-ol-forming] (EC 1.3.1.112)
   note: natural substrates
   ids: MetaCyc RXN-17723
89. 6-dehydro-virginiae butanolide A + NAD+ = 4-(hydroxymethyl)-3-(5-methylhexanoyl)-5H-furan-2-one + NADH + H+
   enzyme:  (EC 1.3.1.M14)
   note: natural substrates
   ids: MetaCyc RXN-18646
90. 7(8),7'(8')-tetrahydroisojusticidin B + NAD+ = 7(8)-dihydroisojusticidin B + NADH + H+
   enzyme:  (EC 1.3.1)
   note: natural substrates
   ids: MetaCyc RXN-19423
91. 7(8)-dihydroisojusticidin B + NAD+ = isojusticidin B + NADH + H+
   enzyme:  (EC 1.3.1)
   note: natural substrates
   ids: MetaCyc RXN-19424
92. (16R,19E)-isositsirikine + NADP+ = 19E-geissoschizine + NADPH + H+
   enzyme: geissoschizine dehydrogenase (EC 1.3.1.36)
   note: natural substrates
   ids: MetaCyc RXN-19981
93. (16R,19Z)-isositsirikine + NADP+ = 19E-geissoschizine + NADPH + H+
   enzyme: geissoschizine dehydrogenase (EC 1.3.1.36)
   note: natural substrates
   ids: MetaCyc RXN-19982